Pathway figure: Flagellar Perturbations Activate Adhesion through Two Distinct Pathways in Caulobacter crescentus
Paper: Flagellar Perturbations Activate Adhesion through Two Distinct Pathways in Caulobacter crescentus. David M. Hershey, et al. mBio. 2021 Jan-Feb;12(1):e03266-20. PMC7885107, F5

Caption: Convergence of flagellar signaling on cyclic-di-GMP. (A) Crystal violet-based attachment assay showing that inactive alleles of fss genes in the developmental (pleD) and mechanical (dgcB and motB) pathways do not support flagellar signaling. Each allele is expressed from the gene’s native promoter and integrated as a single copy at the xylX locus. The genotype and promoter for each strain are indicated below the solid line. Mean values from seven biological replicates are shown with error bars representing the associated standard deviations. (B) Crystal violet-based attachment assay showing that early flagellar mutants are epistatic to late flagellar mutants for activation of the mechanical pathway. The ΔfliF ΔflgH strain phenocopies the ΔfliF strain and demonstrates that the effect of motB on adhesion requires early stages of flagellar assembly. Mean values from five biological replicates are shown with the associated standard deviations. (C) Two signaling pathways operate downstream of the flagellum in C. crescentus. We propose that mechanical signals are transmitted through the motor to activate DgcB, producing a transient burst of c-di-GMP synthesis that directly activates holdfast biosynthesis enzymes. Persistent filament obstruction activates PleD by destabilizing the motor and triggering flagellar disassembly. PleD activation through this mechanism is predicted to induce sustained c-di-GMP production and initiation of the transcriptional program that leads to stalk development.
